The CD95 signaling pathway
The CD95 signaling pathway. Aubin Penna, et al. Commun Integr Biol. 2012 Mar 1;5(2):190-192. PMC3376061, F1

Figure 1. Role of the Orai1-driven Ca2+ entry in T lymphocytes challenged with the different forms of CD95L. When exposed to the two forms of CD95L, cleaved and membrane-bound, activated T lymphocytes, target cells (infected or transformed cells) or bystander cells undergo an Orai1-driven Ca2+ entry that modulates differently the CD95-mediated signaling pathway. The Ca2+ traces obtained with cells exposed to cleaved-CD95L (1) or membrane-bound CD95L (2) are depicted. MHC: Major Histocompatibility Complex.
